1,2-ditetradec-7-enoyl-sn-glycerol 3-phosphate (cpd15523) in ModelSEED biochemistry

formula C31H56O8P, charge -1, mass 587.0

BiGG pa141

Formed in:
- H+ + Tetradecenoyl-ACP + 1-tetradec-7-enoyl-sn-glycerol 3-phosphate <=> ACP + 1,2-ditetradec-7-enoyl-sn-glycerol 3-phosphate (rxn08085, EC 2.3.1.51)
- H2O + CDP-1,2-ditetradec-7-enoylglycerol <=> CMP + H+ + 1,2-ditetradec-7-enoyl-sn-glycerol 3-phosphate (rxn08201, EC 3.6.1.26)
- H2O + cardiolipin tetratetradec-7-enoyl <=> 1,2-ditetradec-7-enoyl-sn-glycerol 3-phosphate + Phosphatidylglycerol ditetradec-7-enoyl (rxn08221)
- ATP + 1,2-Diacyl-sn-glycerol ditetradec-7-enoyl <=> ADP + 1,2-ditetradec-7-enoyl-sn-glycerol 3-phosphate (rxn08296, EC 2.7.1.107)
- H2O [inside] + ATP [inside] + 1,2-ditetradec-7-enoyl-sn-glycerol 3-phosphate [inside] => ADP [inside] + Phosphate [inside] + H+ [inside] + 1,2-ditetradec-7-enoyl-sn-glycerol 3-phosphate [outside] (rxn09055)
Consumed in:
- CTP + 1,2-ditetradec-7-enoyl-sn-glycerol 3-phosphate <=> PPi + CDP-1,2-ditetradec-7-enoylglycerol (rxn08308, EC 2.7.7.41)
- H2O + 1,2-ditetradec-7-enoyl-sn-glycerol 3-phosphate <=> Phosphate + H+ + 1,2-Diacyl-sn-glycerol ditetradec-7-enoyl (rxn09064, EC 3.1.3.4)
- H2O + 1,2-ditetradec-7-enoyl-sn-glycerol 3-phosphate <=> H+ + tetradecenoate + 2-tetradec-7-enoyl-sn-glycerol 3-phosphate (rxn09125, EC 3.1.1.32)
- H2O + 1,2-ditetradec-7-enoyl-sn-glycerol 3-phosphate <=> H+ + tetradecenoate + 1-tetradec-7-enoyl-sn-glycerol 3-phosphate (rxn09146, EC 3.1.1.4)